Reaction: a [DhbF non-ribosomal peptide synthase] (MNXM1089728) + glycine (MNXM29) + ATP (MNXM3) = diphosphate (MNXM11) + O-(S-glycylpantetheine-4'-phosphoryl)-L-serine residue (MNXM147978) + AMP (MNXM728294)
Mass and charge balanced.
Compounds:
- a [DhbF non-ribosomal peptide synthase] (MNXM1089728; metacycM:DhbF), C14H25N3O8PS*2, charge -1, SMILES [*]N[C@@H](COP(=O)([O-])OCC(C)(C)[C@@H](O)C(=O)NCCC(=O)NCCS)C([*])=O
- glycine (MNXM29; chebi:57305), C2H5NO2, charge 0, SMILES [NH3+]CC(=O)[O-]
- ATP (MNXM3; chebi:30616), C10H12N5O13P3, charge -4, SMILES NC1=NC=NC2=C1N=CN2[C@@H]1O[C@H](COP(=O)([O-])OP(=O)([O-])OP(=O)([O-])[O-])[C@@H](O)[C@H]1O
- diphosphate (MNXM11; chebi:33019), HO7P2, charge -3, SMILES [H]OP(=O)([O-])OP(=O)([O-])[O-]
- O-(S-glycylpantetheine-4'-phosphoryl)-L-serine residue (MNXM147978; chebi:144951), C16H29N4O9PS*2, charge 0, SMILES [*]N[C@@H](COP(=O)([O-])OCC(C)(C)[C@@H](O)C(=O)NCCC(=O)NCCSC(=O)C[NH3+])C([*])=O
- AMP (MNXM728294; chebi:456215), C10H12N5O7P, charge -2, SMILES NC1=NC=NC2=C1N=CN2[C@@H]1O[C@H](COP(=O)([O-])[O-])[C@@H](O)[C@H]1O

The same reaction in each source database:
- MetaCyc: glycine + a [DhbF non-ribosomal peptide synthase] + ATP => a glycyl-[DhbF non-ribosomal peptide synthase] + AMP + diphosphate

Names: glyine--[glycyl-carrier protein] ligase
EC numbers: 6.2.1.66 (glyine--[glycyl-carrier protein] ligase)
Source identifiers: MetaCyc RXN-19459
MetaNetX MNXR164334
